A drug group

Name of this drug group: Rose bengal sodium
KEGG drug group DG01147

[Members]
- D05762  Rose bengal sodium I 125 (USAN)
- D05763  Rose bengal sodium I 131 (USP)

[Comment]
- ATC code: S01JA02
